Protein: Sh3bp2 (SH3-domain binding protein 2)
Species: Mus musculus
Database: PhosphoSitePlus regulatory sites
Protein type: Adaptor/scaffold
UniProt: Q06649

Modified sites with a known effect (2):
- Y183 phosphorylation: HEDEDDSyLEPDSPG | function: molecular association, regulation | protein binding: PLCG2 (induced); VAV1 (induced) | note: positively regulates 3BP2-mediated transcriptional activation of NFAT | PMID 19833725
- Y446 phosphorylation: EEDSDEDyEKVPLPN | function: molecular association, regulation | protein binding: LYN (induced) | note: over expression of SH3BP2 leads to Lyn autophosphorylation | PMID 12709437
